MNXR141530: L-galactonolactone dehydrogenase

Reaction: L-gulono-1,4-lactone (MNXM1105120) + 2 Ferricytochrome c (MNXM1108007) = L-ascorbate (MNXM727871) + 2 Ferricytochrome c (MNXM731954)
Not balanced or not checked.
Compounds:
- L-gulono-1,4-lactone (MNXM1105120; chebi:17587), C6H10O6, charge 0, SMILES O=C1O[C@H]([C@@H](O)CO)[C@H](O)[C@@H]1O
- Ferricytochrome c (MNXM1108007; sabiorkM:1937), C42H52FeN8O6S2, charge 1, SMILES CN=C(O)C(N)CSC(C)C1=C(C)/C2=C/C3=C(C(C)SCC(N)C(=O)[N-]C)C(C)=C(/C=C4NC(=C\C5=N/C(=C\C1=N2)C(C)=C5CCC(=O)O)/C(CCC(=O)[O-])=C\4C)N3.[Fe+3]
- L-ascorbate (MNXM727871; chebi:38290), C6H7O6, charge -1, SMILES O=C1O[C@H]([C@@H](O)CO)C([O-])=C1O
- Ferricytochrome c (MNXM731954; biggM:ficytC), C42H52FeN8O6S2, charge 1, SMILES CNC(=O)C(N)CSC(C)C1=C2/C=C3\N=C(/C=C4[N-]C(=C\C5=N/C(=C\C(=C1C)[N-]2)C(C)=C5CCC(=O)O)\C(CCC(=O)O)=C\4C)C(C(C)SCC(N)C(=O)NC)=C3C.[Fe+3]
EC numbers: 1.3.2.3 (L-galactonolactone dehydrogenase)

The same reaction in each source database:
- SABIO-RK 12317: 2 Ferricytochrome c + L-Gulono-1,4-lactone = 2 H+ + L-Ascorbate + 2 Ferrocytochrome c
